Caption: Biosynthetic pathway of 3-thiaglutamate (24). (A) 3-thiaglutamate (24) formation catalyzed by Tgl enzymes. (B) Cysteine addition by the PEARL TglB to the leader peptide TglA. The reaction starts with phosphorylation of the C-terminal carboxylate of TglA, which then forms an amide bond with the amino group of Cys-tRNACys, followed by the hydrolysis of the tRNA to generate TglA-Cys.5
Paper: Unusual cysteine modifications in natural product biosynthesis. Yaojie Gao, et al. RSC Chem Biol. 2024 Feb 9;5(4). PMC10989515, F12
Pathway figure: Unusual cysteine modifications in natural product biosynthesis
